Relations of Homo sapiens leukotriene F4 in Recon X, through Pathway Commons
Pathway Commons derived these pairs by rule from the database's reactions. Any PMIDs belong to those reactions, and may not test the pair.

leukotriene F4 is produced from L-glutamate(1-) [PMID 12729612]; leukotriene C4(2-) [PMID 12729612]; leukotriene E4(1-) [PMID 12729612].
leukotriene F4 is used to produce L-glutamate(1-) [PMID 12729612]; leukotriene C4(2-) [PMID 12729612]; leukotriene E4(1-) [PMID 12729612].
leukotriene F4 reacts with glycine [PMID 12729612].